LacR regulon
Bifidobacterium dentium Bd1, RegPrecise 3

Biological process: Lactose utilization
Effector: Lactose
Regulator family: LacI
Regulator locus tag: BDP_1648
Regulog: LacR - Bifidobacteriaceae
Regulator type: Transcription factor
Size: 2 genes in 2 operons
Method: comparative genomics reconstruction; positions are relative to the first gene's start codon

Regulated operons:
- lacZ. Site: TATTTATCAGTAAAGGATT at -253 (score 4.5). Genes: lacZ (BDP_1647): Beta-galactosidase (EC 3.2.1.23).
- lacS. Site: AATCCTTTACTGATAAATA at -270 (score 4.5). Genes: lacS (BDP_1646): Lactose and galactose permease, GPH translocator family.
